H3f3b (MGI:MGI:1101768)
GO-CAM causal activity model. Organism: Mus musculus.

Annotated activities:
- H3f3b acts causally upstream of or within muscle cell differentiation [PMID 22705305]
- H3f3b acts causally upstream of or within negative regulation of chromosome condensation [PMID 23903189]
- H3f3b acts causally upstream of or within multicellular organism growth [PMID 25675407]
- H3f3b acts causally upstream of or within CENP-A containing chromatin assembly (occurs in fibroblast) [PMID 23570311]
- H3f3b acts causally upstream of or within subtelomeric heterochromatin formation [PMID 26159997]
- H3f3b acts causally upstream of or within spermatogenesis [PMID 25675407]
- H3f3b acts causally upstream of or within nucleus organization (occurs in fibroblast) [PMID 23570311]
- H3f3b acts causally upstream of or within spermatid development [PMID 25675407]
- H3f3b acts causally upstream of or within male gonad development [PMID 25675407]
- H3f3b acts causally upstream of or within single fertilization [PMID 25675407]
- H3f3b acts causally upstream of or within cell population proliferation (acts on population of early embryonic cell (metazoa)) [PMID 26159997]
- H3f3b acts causally upstream of or within osteoblast differentiation [PMID 22705305]
- H3f3b acts causally upstream of or within oogenesis [PMID 25675407]
- H3f3b acts causally upstream of or within pericentric heterochromatin formation [PMID 26159997]
- H3f3b acts causally upstream of or within embryo implantation [PMID 7534202]
Other statements:
- H3f3b (located in nucleus (part of fibroblast)) [PMID 23570311]